Type: protein
Organism: Homo sapiens

Curated causal relations that act on it:
1. SPX (Spexin) up-regulates the activity of [this protein] by binding.
  Evidence (PMID 24517231; Homo sapiens, HEK-293 cell): Coevolution of the spexin/galanin/kisspeptin family: Spexin activates galanin receptor type II and III.
2. Galanin (small molecule) up-regulates the activity of [this protein] by chemical activation.
  Evidence (PMID 31160049; Homo sapiens, HEK-293A cell; Ligand-GPCR dataset): Here we systematically quantified ligand-induced interactions between 148 GPCRs and all 11 unique G alpha subunit C-termini. For each receptor, we probed chimeric G alpha subunit activation via a transforming growth factor-alpha (TGF alpha) shedding response in HEK293 cells lacking endogenous Gq/11- and G12/13- signaling.   We defined positive coupling if any member of the subfamily scored LogRAi ≥ -1 and negative coupling if all of the members scored LogRAi < -1 (Figure 3A-B). ROC analysis gives AUC = 0.78 (Figure S4A) when considering high-confidence known coupling data and suggested a threshold of LogRAi ≥ -1.0 for defining true couplings.   The score associated to this interaction has a LogRAi ≥ -1.0.

Regulated entity: GALR3
Identifier: O60755
Protein name: Galanin receptor type 3